Relations of Homo sapiens MIR578 in Comparative Toxicogenomics Database, through Pathway Commons

MIR578 is affected by progesterone [PMID 22950660].